EC 3.1.3.18: phosphoglycolate phosphatase (BRENDA) (part 2 of 2)

Levey, M.; Timm, S.; Mettler-Altmann, T.; Luca Borghi, G.; Koczor, M.; Arrivault, S.; Pm Weber, A.; Bauwe, H.; Gowik, U.; Westhoff, P. Efficient 2-phosphoglycolate degradation is required to maintain carbon assimilation and allocation in the C4 plant Flaveria bidentis (2019), J. Exp. Bot., 70, 575-587 .
Organisms: Flaveria bidentis
Function: physiological function (knockdown of 2-phosphoglycolate phosphatase PGLP leads to distinct signs of the photorespiratory phenotype only below 5% residual PGLP protein. These lines are stunted in growth, have strongly increased 2-phosphoglycolate content, exhibit accelerated leaf senescence, and accumulate high amounts of branched-chain and aromatic amino acids. The ribulose-1,5-bisphosphate regeneration is cumulativly impaired with increased photorespiratory pressure)

Segerer, G.; Hadamek, K.; Zundler, M.; Fekete, A.; Seifried, A.; Mueller, M.J.; Koentgen, F.; Gessler, M.; Jeanclos, E.; Gohla, A. An essential developmental function for murine phosphoglycolate phosphatase in safeguarding cell proliferation (2016), Sci. Rep., 6, 35160 .
Organisms: Mus musculus
Protein: Pgp (Q8CHP8) (cf. 3.1.3.48)
Function: physiological function (replacement of murine Pgp with its phosphatase-inactive PgpD34N mutant is embryonically lethal due to intrauterine growth arrest and developmental delay in midgestation. PGP inactivation attenuates triosephosphate isomerase activity, increases triglyceride levels at the expense of the cellular phosphatidylcholine content, and inhibits cell proliferation. These effects are prevented under hypoxic conditions or by blocking phosphoglycolate release from damaged DNA)
Variants: D34N (phosphatase-inactive mutant. Knockin replacement of murine Pgp with its D34N mutant is embryonically lethal)

Liu, J.Y.; He, Z.D.; Leung, D.W.M.; Zeng, S.S.; Cui, L.L.; Peng, X.X. Molecular, biochemical and enzymatic characterization of photorespiratory 2-phosphoglycolate phosphatase (PGLP1) in rice (2022), Plant Biol., 24, 510-516.
Organisms: no activity by Oryza sativa chloroplast 2-phosphoglycolate phosphatase isozyme PGLP3, no activity by Oryza sativa cytoplasmic 2-phosphoglycolate phosphatase isozyme PGLP2, Oryza sativa Japonica Group
Protein: Os04g0490800 (Q7X7H3) (cv. Zhonghua 11) [Oryza sativa Japonica Group]
Natural substrates and products: 2-Phosphoglycolate + H2O -> Glycolate + phosphate [Oryza sativa Japonica Group]
Substrates and products: rice PGLP1 does not react with any other of the organic phosphate esters tested, i.e. glucose-6-phosphate (G6P), fructose-6-phosphate (F6P), fructose-1,6-diphosphate (FBP), ribose-1, 5-diphosphate (RuBP) or 3-phosphoglyceric acid (3-PGA) [Oryza sativa Japonica Group]
Metals and ions: Mg2+ (required) [Oryza sativa Japonica Group]
Activators (+): PGLP activity in leaves of rice seedlings does not change significantly in daylight from 06:00 h to 21:00 h, regardless of the change in light intensity. Moving the rice seedlings from high CO2 (4000 ppm) to ambient air (400 ppm CO2) also does not result in any significant change in PGLP activity [Oryza sativa Japonica Group]
Inhibitors (-): PGLP activity in leaves of rice seedlings does not change significantly in daylight from 06:00 h to 21:00 h, regardless of the change in light intensity. Moving the rice seedlings from high CO2 (4000 ppm) to ambient air (400 ppm CO2) also does not result in any significant change in PGLP activity [Oryza sativa Japonica Group]
KM: isozyme PGLP1 from rice leaves has typical Michaelis-Menten saturation kinetics for the substrate 2-phosphoglycolate [Oryza sativa Japonica Group]; 0.272 mM for 2-Phosphoglycolate (pH 8.5, 22°C, recombinant enzyme) [Oryza sativa Japonica Group]
Function: malfunction (no detectable PGLP activity in leaves of the OsPGLP1 mutant, which is non-viable in ambient air condition (400 ppm CO2) and high CO2 (4000 ppm) is unable to restore normal growth. In contrast, mutations of inactive isozymes PGLP2 or PGLP3 do not result in visible phenotypes and the leaf PGLP activities are also unaffected. Mutation of PGLP1 results in suppressed PGLP activity and photorespiratory phenotype. The primary leaves of pglp1 mutant seedlings become chlorotic very soon after germination in ambient air and die in about 3 weeks. The mutant grows better in a CO2-enriched environment (4000 ppm CO2) compared to ambient air) [Oryza sativa Japonica Group]; metabolism (under normal growth conditions, photosynthetic tissues, especially of C3 plants, will produce a large amount of 2-phosphoglycolate (2-PG) every day. If 2-PG is not dephosphorylated to glycolate, large amounts of C and P would be sequestered, and the accumulated 2-PG would inhibit activity of triose-phosphate isomerase, phosphofructokinase, and sedoheptulose 1,7-bisphosphate phosphatase. In addition, 2-PG is likely to suppress more enzymes of the Calvin cycle or enzymes involved in starch/sucrose biosynthesis/degradation, as well as transporters at the chloroplast membrane. Therefore, efficient 2-PG scavenging is vital for photosynthetic organisms. Phosphoglycolate phosphatase (PGLP) can catalyse the dephosphorylation of 2-PG to form glycolic acid, which produces 3-PGA through the photorespiration pathway and reenters the Calvin cycle) [Oryza sativa Japonica Group]; physiological function (the chloroplastidic isozyme PGLP1 is responsible for photorespiration in rice. Efficient 2-PG scavenging is vital for photosynthetic organisms. Phosphoglycolate phosphatase (PGLP) can catalyse the dephosphorylation of 2-PG to form glycolic acid, which produces 3-PGA through the photorespiration pathway and reenters the Calvin cycle) [Oryza sativa Japonica Group]
Localisation: chloroplast [Oryza sativa Japonica Group]
Source tissue: leaf [Oryza sativa Japonica Group]; leaf sheath [Oryza sativa Japonica Group]; in rice leaves, levels of isozyme PGLP1 transcript are substantially higher than those of inactive isozymes PGLP2 and PGLP3, whereas in roots, levels of PGLP2 transcript are higher than those of PGLP1 and PGLP3 [Oryza sativa Japonica Group]; root [Oryza sativa Japonica Group]; seedling [Oryza sativa Japonica Group]
Variants: using CRISPR/Cas9 technology, a pglp1 rice mutant is generated in the Oryza sativa subsp. japonica Zhonghua 11 cultivar background. Mutation of PGLP1 results in suppressed PGLP activity and photorespiratory phenotype. The primary leaves of pglp1 mutant seedlings become chlorotic very soon after germination in ambient air and die in about 3 weeks. The mutant grows better in a CO2-enriched environment (4000 ppm CO2) compared to ambient air [Oryza sativa Japonica Group]
Subunits: homodimer (2 * 32000, SDS-PAGE) [Oryza sativa Japonica Group]
Molecular weight: 65000 Da (native PAGE) [Oryza sativa Japonica Group]
pH optimum: 7.5-10 (broad optimum) [Oryza sativa Japonica Group]
Temperature optimum: 22 °C (assay at room temperature) [Oryza sativa Japonica Group]
Cloning: gene Os04g0490800, cloning from rice leaves, DNA and aino acid sequence determination and analysis, quantitative RT-PCR enzyme expression analysis, recombinant expression of GFP-tagged isozyme OsPGLP1 in rice leaf chloroplasts via transformation of protoplasts [Oryza sativa Japonica Group]
Purification: native enzyme from cell-free extract of leaf cells, by ultrafiltration, anion exchange chromatography, and again ultrafiltration [Oryza sativa Japonica Group]
Names used: 2-Phosphoglycolate phosphatase [Oryza sativa Japonica Group]; PGLP1 [Oryza sativa Japonica Group]